Pathway figure: Graphical overview of exDNA-triggered defence responses leading to glucosinolate accumulation during thrips infestation
Paper: Extracellular DNA triggers glucosinolate-dependent defence responses against Frankliniella occidentalis. Leila Rassizadeh, et al. BMC Plant Biol. 2026;26(NA). PMC13093967, F5

Caption: Graphical overview of exDNA-triggered defence responses leading to glucosinolate accumulation during thrips infestation. Application of exDNA is proposed to trigger early defence-associated signalling events, ROS production, calcium influx, and MAP kinase activation, as previously reported for exDNA responses. These early signalling events are associated with activation of JA-related pathways, which in turn promote the transcriptional induction of GSL biosynthetic genes, with a predominant enrichment of the aliphatic branch. Upon thrips infestation, exDNA-treated plants display enhanced expression of GSL biosynthetic genes and increased accumulation of GSLs, contributing to induced resistance against thrips
